Reaction: (indol-3-yl)acetate:CoA ligase (AMP-forming)
KEGG reaction R12968

Equation
ATP + Indole-3-acetate + CoA <=> AMP + Diphosphate + S-2-(Indol-3-yl)acetyl-CoA

Compounds
- ATP (C00002, C10H16N5O13P3)
- CoA (C00010, C21H36N7O16P3S)
- Diphosphate (C00013, H4P2O7)
- AMP (C00020, C10H14N5O7P)
- Indole-3-acetate (C00954, C10H9NO2)
- S-2-(Indol-3-yl)acetyl-CoA (C15489, C31H43N8O17P3S)

Enzymes
- indoleacetate---CoA ligase (EC 6.2.1.75)
